Organism: Oleidesulfovibrio alaskensis (strain ATCC BAA-1058 / DSM 17464 / G20) (Desulfovibrio alaskensis)

Sub-pathway: D-glyceraldehyde 3-phosphate from glycerone phosphate
Step 1 of 1: Triosephosphate isomerase, gene tpiA (Dde_1989), UniProt Q30ZW0, EC 5.3.1.1
  D-glyceraldehyde 3-phosphate = dihydroxyacetone phosphate [RHEA:18585]
  Location: Cytoplasm
  Function: Involved in the gluconeogenesis. Catalyzes stereospecifically the conversion of dihydroxyacetone phosphate (DHAP) to D-glyceraldehyde-3-phosphate (G3P).
  Evidence for the pathway: by sequence model

Sub-pathway: pyruvate from D-glyceraldehyde 3-phosphate
Step 3 of 5: 2,3-bisphosphoglycerate-dependent phosphoglycerate mutase, gene gpmA (Dde_3004), UniProt Q30WZ8, EC 5.4.2.11
  (2R)-2-phosphoglycerate = (2R)-3-phosphoglycerate [RHEA:15901]
  Evidence for the pathway: by sequence model
Step 4 of 5: Enolase, gene eno (Dde_0295), UniProt Q316Q0, EC 4.2.1.11
  (2R)-2-phosphoglycerate = phosphoenolpyruvate + H2O [RHEA:10164]
  Cofactors: Mg(2+)
  Location: Cytoplasm. Secreted. Cell surface
  Evidence for the pathway: by sequence model

Pathway: glycolysis (carbohydrate degradation) in Oleidesulfovibrio alaskensis (strain ATCC BAA-1058 / DSM 17464 / G20) (Desulfovibrio alaskensis).
